# LEFTY1
Type: protein
Organism: Homo sapiens
Identifier: O75610
Protein name: Left-right determination factor 1

Curated causal relations that act on it:
1. POU5F1 (POU domain, class 5, transcription factor 1) increases the expression of LEFTY1 by transcriptional regulation (indirect).
  Evidence (PMID 17068183; Homo sapiens, embryonic stem cell): To enhance our understanding of the molecular basis of this differentiation event in humans, we used a functional genomics approach involving RNA interference-mediated suppression of OCT4 function in a human ESC line and analysis of the resulting transcriptional profiles to identify OCT4-dependent genes in human cells. We detected altered expression of >1,000 genes, including targets regulated directly by OCT4 either positively (NANOG, SOX2, REX1, LEFTB, LEFTA/EBAF DPPA4, THY1, and TDGF1) or negatively (CDX2, EOMES, BMP4, TBX18, Brachyury [T], DKK1, HLX1, GATA6, ID2, and DLX5), as well as targets for the OCT4-associated stem cell regulators SOX2 and NANOG.